# Thymidylate synthase (TYMS, UniProt P04818)

Organism: Homo sapiens
EC: 2.1.1.45

## Function
Contributes to the de novo mitochondrial thymidylate biosynthesis pathway.

## Reactions catalysed
dUMP + 5,10-Methylene-THF => 5-Thymidylic acid + Dihydrofolic acid
5-Thymidylic acid + Adenosine triphosphate <=> dTDP + Adenosine diphosphate
dUMP + Adenosine triphosphate <=> dUDP + Adenosine diphosphate

## Reactions it takes part in
Fluorouracil => Thymidylate synthase